5-Phospho-L-arabinate
KEGG compound C22037
Also called: 5-Phospho-L-arabinonate

Properties:
* Formula: C5H11O9P
* Exact mass: 246.0141
* Mol weight: 246.11

Reactions:
* L-Arabino-1,4-lactone 5-phosphate + H2O <=> 5-Phospho-L-arabinate (R12249, EC 3.1.1.104)

Cross-references:
* PubChem: 384585097
